Signal transduction of the unfolded protein response (UPR)
Distinct Subcellular Compartments of Dendritic Cells Used for Cross-Presentation. Jun Imai, et al. Int J Mol Sci. 2019 Nov;20(22):5606. PMC6888166, F1

Signal transduction of the unfolded protein response (UPR). Under normal conditions, all three endoplasmic reticulum (ER) stress sensors (i.e., protein kinase double-stranded RNA-dependent (PKR)-like ER Kinase (PERK), activating transcription factor 6 (ATF6), and inositol-requiring enzyme 1 (IRE1)) are associated with binding immunoglobulin protein (BiP). When unfolded proteins accumulate in the ER, BiP dissociates from PERK, ATF6, and IRE1 to bind with the unfolded proteins. As a result, the three molecular sensors are activated: (a) PERK forms a homo-dimer complex and phosphorylates eIF2α, which attenuates translation. This inhibits the incorporation of newly synthesized proteins into the ER. In parallel, the selective translation of the transcription factor ATF4 is carried out. (b) ATF6, which has dissociated from BiP, is transported into the Golgi apparatus and processed by the Golgi-resident endoproteases S1P and S2P. The resultant ATF6 cytosolic fragment acts as a transcription factor and activates the transcription of ER-resident molecular chaperones, which accelerate the folding of accumulated unfolded proteins. (c) Activated IRE1 homo-dimerizes and self-phosphorylates. This conformational change determines the nonconventional splicing of X-box binding protein 1 (XBP1) mRNA. The resultant XBP1 spliced isoform (XBP1s) acts as a transcription factor and induces the transcription of three groups of molecules. (i) ER-resident molecular chaperones. (ii) ERAD-related molecules, to remove unfolded proteins from ER. (iii) Lipid synthesis related molecules. IRE1 also shows regulated IRE1-dependent decay (RIDD) activity to decrease the translation of ER-resident proteins, after completing nonconventional splicing of the XBP1 mRNA. (d) If ER stress is too severe to be suppressed by the above-mentioned pathways, ATF4 acts as a transcription factor and induces the transcription of CCAAT/enhancer binding protein homologous transcription factor (CHOP) and GADD33. The ATF4/CHOP heterodimer induces apoptosis to eliminate stressed cells. GADD33 negatively regulates the PERK pathway, by dephosphorylating eI2Fα, to delay the activation of ATF4/CHOP. The dashed line indicates the nuclear membrane.

Possible Homo sapiens genes, matched automatically to the figure's text: ATF6, EIF2A, ATF4, XBP1
